EC 5.4.99.8: Cycloartenol synthase (BRENDA) (part 1 of 2)
Reaction: (3S)-2,3-epoxy-2,3-dihydrosqualene = Cycloartenol
Class: Isomerases > Intramolecular transferases > Transferring other groups
Synonyms: 2,3-Epoxysqualene cycloartenol-cyclase, 2,3-epoxysqualene--cycloartenol cyclase, 2,3-Epoxysqualene-cycloartenol cyclase, 2,3-Oxidosqualene cycloartenol cyclase, 2,3-Oxidosqualene-cycloartenol cyclase, 2,3-Oxidosqualene:cycloartenol cyclase, ACX, AtCAS1, AthCAS1, CaCYS, CAS, CAS1, Cyclase, 2,3-oxidosqualene-cycloartenol, cycloartenol synthase, cycloartenol synthase 1, OSC, OSC/CS, Oxidosqualene cyclase, PNX
KEGG pathways: Biosynthesis of secondary metabolites; Steroid biosynthesis
MetaCyc pathways: cycloartenol biosynthesis; mangrove triterpenoid biosynthesis

Protein:
- Zea mays, Ochromonas malhamensis, Pisum sativum, Cucurbita maxima, Arabidopsis thaliana, Isodon japonicus, Rubus plicatus, Dictyostelium discoideum, Centella asiatica, Lotus japonicus, Kalanchoe daigremontiana, Nicotiana benthamiana, Stigmatella aurantiaca Sg a15 [Taton 1986, Rees 1969, Beastall 1971, Fang 1975, Cattel 1976, Delprino 1983, Taton 1992, Morita 1997, Abe 1988, Abe 1992, Fenner 1995, Corey 1993, Abe 1989, Schmitt 1987, Godzina 2000, Matsuda 2000, Segura 2002, Kim 2005, Lodeiro 2005, Sawai 2006a, Babiychuk 2008, Ohyama 2009, Wang 2010, Gas-Pascual 2014, Hage-Hülsmann 2019]
- cloning and characterization of triterpene synthases, epoxysqualene cyclase OSC5 is a cycloartenol synthase; Lotus japonicus [Sawai 2006b]
- coexistence of lanosterol synthase and cycloartenol synthase, comparison of sequences and discussion of specific roles of enzymes; Arabidopsis thaliana [Kolesnikova 2006]
- A0A0A1ER86; Nicotiana tabacum [Gas-Pascual 2014]
- A0A0A1ER86 (cv. BY-2); Nicotiana tabacum [Gas-Pascual 2015]
- A0A1I9Q605; Laurencia dendroidea [Calegario 2016]
- A8UHA2 (collected from Wenshan, Yunnan Province, China); Panax notoginseng [Yang 2017]
- A8UHA2 (fragment); Panax notoginseng [Hu 2008]
- A9QW75, A9QW77; Polygala tenuifolia [Jin 2017]
- ACX (A8R7G3); Adiantum capillus-veneris [Shinozaki 2008]
- cas (E3FPJ3); Stigmatella aurantiaca [Hage-Hülsmann 2019]
- CAS1 (P38605); Arabidopsis thaliana [Lodeiro 2004, Hage-Hülsmann 2019]
- D6R1X1; Withania somnifera, Withania somnifera WS-Y-08 [Dhar 2014, Mishra 2016]
- GgCAS1 (Q9SXV6); Glycyrrhiza glabra [Hayashi 2004]
- K7NBR1; Siraitia grosvenorii [Zhao 2017]
- KcCAS (A7BJ36); Kandelia candel [Basyuni 2007]
- Os02g0139700 (Q6Z2X6); Oryza sativa [Ito 2011]
- OSCPNX1 (O82139); Panax ginseng [Kim 2009, Liang 2009]
- Q2XPU6; Ricinus communis [Guhling 2006]
- RsCAS (A7BJ35); Rhizophora stylosa [Basyuni 2007]

Natural substrates and products:
- key enzyme in phytosterol biosynthesis; Pisum sativum [Abe 1988]
- (3S)-2,3-epoxy-2,3-dihydrosqualene <=> cycloartenol; Siraitia grosvenorii, Polygala tenuifolia, Nicotiana tabacum, Panax notoginseng, Withania somnifera, Laurencia dendroidea, Nicotiana benthamiana, Arabidopsis thaliana, Stigmatella aurantiaca, Stigmatella aurantiaca Sg a15 [Zhao 2017, Jin 2017, Gas-Pascual 2015, Yang 2017, Mishra 2016, Calegario 2016, Gas-Pascual 2014, Hage-Hülsmann 2019]
- (S)-2,3-Epoxysqualene -> Cycloartenol; Centella asiatica, Arabidopsis thaliana [Kim 2005, Lodeiro 2005]
- (S)-2,3-oxidosqualene -> cycloartenol; Glycyrrhiza glabra, Arabidopsis thaliana [Hayashi 2004, Lodeiro 2004]
- oxidosqualene -> cycloartenol (sterol synthesis in plants); Dictyostelium discoideum [Godzina 2000]

Substrates and products:
- (3S)-2,3-oxidosqualene -> cycloartenol; Oryza sativa [Ito 2011]
- (S)-2,3-Epoxysqualene -> Cycloartenol; Zea mays, Ochromonas malhamensis, Pisum sativum, Cucurbita maxima, Arabidopsis thaliana, Isodon japonicus, Rubus plicatus, Rhizophora stylosa, Kandelia candel, Panax ginseng [Taton 1986, Rees 1969, Beastall 1971, Fang 1975, Cattel 1976, Delprino 1983, Taton 1992, Morita 1997, Abe 1988, Abe 1992, Fenner 1995, Corey 1993, Abe 1989, Schmitt 1987, Matsuda 2000, Segura 2002, Basyuni 2007, Kim 2009, Liang 2009]
- (S)-2,3-oxidosqualene -> cycloartenol; Arabidopsis thaliana, Adiantum capillus-veneris, Panax notoginseng, Kalanchoe daigremontiana [Lodeiro 2005, Shinozaki 2008, Babiychuk 2008, Ohyama 2009, Hu 2008, Wang 2010]
- 1-trans-1'-Norsqualene-2,3-epoxide -> 31-Norcycloartenol (1-cis-1'-norsqualene-2,3-epoxide is not significantly cyclized); Zea mays [Cattel 1976]
- oxidosqualene -> cycloartenol; Dictyostelium discoideum [Godzina 2000]

Metals and ions:
- KCl (enzyme is inactive in absence of KCl, stimulation at concentrations up to 0.35 M, at higher levels slight fall of activity); Ochromonas malhamensis [Beastall 1971]

Activators (+):
- 2,3-iminosqualene; Ochromonas malhamensis [Beastall 1971]
- dithiothreitol (stimulates); Ochromonas malhamensis [Beastall 1971]
- sodium deoxycholate (inhibition at levels greater than 0.5%, stimulates at low concentrations, optimal activation at 0.1%); Ochromonas malhamensis [Beastall 1971]
- sodium deoxycholate (the enzyme requires Triton X-100 or deoxycholate for maximal activity); Pisum sativum [Abe 1988, Abe 1992]
- Triton X-100 (the enzyme requires Triton X-100 or deoxycholate for maximal activity); Pisum sativum [Abe 1988, Abe 1992]

Inhibitors (-):
- addition of thidiazuron to methyl jasmonate treated smples, sustains mRNA expression; Centella asiatica [Kim 2005]
- exogenous gibberellin A3, jasmonate and methyl jasmonate do not affect mRNA levels of cycloartenol synthase; Glycyrrhiza glabra [Hayashi 2004]
- 2-Aza-2,3-dihydro-squalene-N-oxide; Rubus plicatus [Schmitt 1987]
- 2-Aza-2,3-dihydrosqualene; Pisum sativum, Zea mays, Rubus plicatus [Delprino 1983, Taton 1992, Schmitt 1987]
- 2-hydroxyethyl jasmonate (downregulation of gene expression at 200 mM, diethydithiocarbamate depresses the down-regulation of CAS gene expression by 2-hydroxyethyl jasmonate); Panax notoginseng [Hu 2008]
- 3beta-(2-Diethylaminoethoxy)androstenone; Cucurbita maxima [Fenner 1995]
- 8-Azadecalin; Zea mays [Taton 1992]
- Carbenium ion intermediate analogue inhibitors; Zea mays [Taton 1992]
- KCl (activity sharply declines with increasing KCl concentration); Isodon japonicus [Abe 1989]
- KCl (stimulation at concentrations up to 0.35 M, at higher levels slight fall of activity); Ochromonas malhamensis [Beastall 1971]
- methyl jasmonate (inhibits CaCYS transcription); Centella asiatica [Kim 2005]
- Monocyclic 4-hydroxypiperidine; Zea mays [Taton 1992]
- N-[(1,5,9)-Trimethyl-decyl]-4alpha,10-dimethyl-8-aza-trans-decal-3beta-ol; Zea mays [Taton 1986]
- N-Lauryl-N-dimethylamino-N-oxide; Rubus plicatus [Schmitt 1987]
- NEM; Pisum sativum [Abe 1992]
- p-chloromercuribenzene sulfonic acid; Pisum sativum [Abe 1992]
- p-hydroxymercuribenzoate; Ochromonas malhamensis [Beastall 1971]
- Ro 48-8071 (a potent inhibitor of oxidosqualene cyclization, the site of RO 48-8071 inhibition is CAS); Nicotiana tabacum [Gas-Pascual 2015]
- sodium deoxycholate (stimulates at low concentrations, optimal activation at 0.1%. Inhibition at levels greater than 0.5%); Ochromonas malhamensis [Beastall 1971]

KM:
- 0.025 mM for (S)-2,3-epoxysqualene; Pisum sativum [Abe 1988, Abe 1992]
- 0.05 mM for (S)-2,3-epoxysqualene; Isodon japonicus [Abe 1989]
- 0.1 mM for (S)-2,3-epoxysqualene; Ochromonas malhamensis [Beastall 1971]
- 0.125 mM for (S)-2,3-epoxysqualene; Zea mays [Taton 1992]

Specific activity:
- 0.00019 µmol/min/mg; Ochromonas malhamensis [Beastall 1971]

Function:
- cell sterol profile is determind by GC-MS analysis; Nicotiana benthamiana [Gas-Pascual 2014]
- cell sterol profile is determined by GC-MS analysis; Nicotiana tabacum [Gas-Pascual 2014]
- steroid profiling by GC-MS analysis; Laurencia dendroidea [Calegario 2016]
- evolution (cycloartenol synthase belongs to the 2-3 oxidosqualene cyclases (OCSs) gene family); Withania somnifera [Mishra 2016]
- evolution (determination of evolutionary relationship of squalene synthases (SQSs) or cycloartneol synthases (CASs) from different plants, phylogenetic trees are constructed, overview); Siraitia grosvenorii [Zhao 2017]
- evolution (the enzyme belongs to the family of 2,3-oxidosqualene cyclases (OSCs). A key step in the synthesis of cholesterol in red algae may be the reduction of the C-24(25) double bond by a DHCR24-like enzyme); Laurencia dendroidea [Calegario 2016]
- evolution (the enzyme belongs to the fammily of 2,3-oxidosqualene cyclases, OSCs); Nicotiana benthamiana, Nicotiana tabacum [Gas-Pascual 2014]
- evolution (the enzyme belongs to the oxidosqualene cyclase OSC superfamily of enzymes); Withania somnifera [Dhar 2014]
- evolution (the enzyme belongs to the oxidosqualene cyclases (OSCs), enzymes that play a key role in control of the biosynthesis of phytosterols and triterpene saponins); Polygala tenuifolia [Jin 2017]
- malfunction (antisense inhibition of cycloartenol synthase results in decreased phytosterol levels and enhanced ginsenoside levels); Panax ginseng [Liang 2009]
- malfunction (in vivo application of inhibitor RO 48-8071 TBY-2 cells in short-term treatments (24 h) results in accumulation of oxidosqualene with no changes in the final sterol products. Long-term treatments (6 days) induces downregulation in gene expression not only of CAS but also of the SMT2 gene coding sterol methyltransferase 2 (EC 2.1.1.41) explaining some of the increase in 24-methyl sterols at the expense of the 24-ethyl sterols stigmasterol and sitosterol); Nicotiana tabacum [Gas-Pascual 2015]
- malfunction (inhibition of CAS expression, e.g. by RNAi, can decrease the synthesis metabolic flux of the phytosterol branch); Panax notoginseng [Yang 2017]
- metabolism (building blocks for plant sterol biosynthesis, involving enzyme CAS, are provided by the mevalonate (MVA) pathway, overview); Nicotiana tabacum [Gas-Pascual 2015]
- metabolism (cycloartenol synthase (CAS) is a key enzyme in triterpenoid and steroid biosynthesis. Both SgSQS and SgCAS have significantly higher levels in fruits than in other tissues, suggesting that steroids and mogrosides are competitors for the same precursors in fruits); Siraitia grosvenorii [Zhao 2017]
- metabolism (enzyme CAS catalyzes the conversion of 2,3-oxidosqualene to cycloartenol which is ultimately used to synthesize phytosterols. Although CAS does not participate in the biosynthesis of triterpene saponins, it competes with dammarenedion-II synthase (DS) for the same precursor (2,3-oxidosqualene). The 2,3-oxidosqualene is the common precursor of triterpene saponins and phytosterols); Panax notoginseng [Yang 2017]
- metabolism (profiling of Laurencia dendroidea reveals cholesterol as the major sterol accumulating in this species, implicating red seaweeds contain a hybrid sterol synthesis pathway in which the phytosterol precursor cycloartenol is converted into the major animal sterol cholesterol); Laurencia dendroidea [Calegario 2016]
- metabolism (the cycloartenol synthase is one of the key enzymes involved in the biosynthesis of withanolides in Withania sominifera. Withanolides are basically of the terpenoid origin and are one of the the largest group of natural products with diverse molecular structures. Cycloartenol which acts as the key precursor for the biosynthesis of phytosterols as well as withanolides through a series of desaturation, hydroxylation, epoxidations, cyclization, chain elongation, and glycosylation steps. Withanolide biosynthetic pathway, overview); Withania somnifera [Mishra 2016]
- metabolism (the enzyme is involved in biosynthesis of three key withanolides namely withanolide A, withanone, and withaferin A); Withania somnifera [Dhar 2014]
- metabolism (the plant sterol pathway exhibits a major biosynthetic difference as compared with that of metazoans. The committed sterol precursor is the pentacyclic cycloartenol (9beta,19-cyclolanost-24-en-3beta-ol) and not lanosterol (lanosta-8,24-dien-3beta-ol)); Nicotiana benthamiana, Nicotiana tabacum [Gas-Pascual 2014]
- physiological function (CAS s play a vital role in sterol biosynthesis, which is essential for plant cell viability); Polygala tenuifolia [Jin 2017]
- physiological function (cycloartenol synthase is responsible for the synthesis of cycloartenol providing skeletons for phytosterols); Panax ginseng [Liang 2009]
- physiological function (physiological relevance of CAS1 gene in plants, strict dependence on CAS1 of tobacco sterol biosynthesis); Nicotiana benthamiana, Nicotiana tabacum [Gas-Pascual 2014]

Expression:
- plant derived and microbe derived elicitors altered WsOSCs expression pattern both at mRNA and protein level which corresponded with the change in the accumulation of three key withanolides namely withanolide A, withanone, and withaferin A, overview; Withania somnifera [Dhar 2014]
- down-regulated (inhibitor RO 48-8071 leads to downregulation of gene CAS in cells. CAS gene expression is partially blocked by using an inducible artificial microRNA with limited effectiveness); Nicotiana tabacum [Gas-Pascual 2015]
- down-regulated (the cycloartenol synthase gene in hairy root cultures elicited by 0.1 mM methyl jasmonate treatment decreases slightly); Panax ginseng [Kim 2009]
- down-regulated (wounding, as well as cold or heat treatments downregulate the enzyme expression and winthanolides production in seedlings. Cold, heat and wounding reduce the WsCAS expression levels up to 0.25, 0.51, and 0.59fold respectively. The overall content of withanolide is reduced. Direct correlation between the WsCAS expression and accumulation of withanolide in treated seedlings); Withania somnifera [Mishra 2016]
- up-regulated (salicylic acid at 2 mM and 5 mM and methyl jasmonate at 0.2-0.5 mM enhance the WsCAS transcript expression levels 1-2fold. The overall content of withanolide is increased by 1-2fold at 2mM salicylate and by methyl jasmonate at 0.2-0.5 mM. Direct correlation between the WsCAS expression and accumulation of withanolide in treated seedlings under elicitor treatment); Withania somnifera [Mishra 2016]
- up-regulated (the isozyme PtCAS1 is induced 1.5fold by methyl jasmonate. The transcript patterns of the two PtCAS isozyme seedling genes after methyl jasmonate treatment are similar); Polygala tenuifolia [Jin 2017]
- up-regulated (the isozyme PtCAS2 is induced 2.0fold by methyl jasmonate. The transcript patterns of the two PtCAS isozyme seedling genes after methyl jasmonate treatment are similar); Polygala tenuifolia [Jin 2017]

Localisation:
- recombinant GFP-tagged enzyme SgCAS is likely located in the nucleus or cytosol, recombinant GFP-tagged SgCAS in Nicotiana benthamiana is located in the nucleus or cytosol; Siraitia grosvenorii [Zhao 2017]
- cytosol; Siraitia grosvenorii [Zhao 2017]
- cytosol (combined in silico prediction and subcellular localization, experiments in tobacco indicate that cycloartenol synthase is likely located in the nucleus or cytosol); Siraitia grosvenorii [Zhao 2017]
- membrane; Pisum sativum [Abe 1988]
- microsome; Zea mays, Pisum sativum, Isodon japonicus [Cattel 1976, Delprino 1983, Abe 1989]
- nucleus; Siraitia grosvenorii [Zhao 2017]
- nucleus (combined in silico prediction and subcellular localization, experiments in tobacco indicate that cycloartenol synthase is likely located in the nucleus or cytosol); Siraitia grosvenorii [Zhao 2017]
- plastid; Arabidopsis thaliana [Babiychuk 2008]

Source tissue:
- enzyme SgCAS has a significantly higher level in fruits than in other tissues; Siraitia grosvenorii [Zhao 2017]
- the expression of PtCAS1 is highest in flowers; Polygala tenuifolia [Jin 2017]
- the expression of PtCAS2 is highest in roots; Polygala tenuifolia [Jin 2017]
- transcripts are present in all tissues examined. Enzyme is expressed constitutively over the whole time period examined; Ricinus communis [Guhling 2006]
- axis; Pisum sativum [Fang 1975]
- callus culture; Panax notoginseng [Yang 2017]
- cell culture; Panax notoginseng [Yang 2017]
- cell suspension culture; Isodon japonicus, Rubus plicatus, Glycyrrhiza glabra, Nicotiana tabacum [Abe 1989, Schmitt 1987, Hayashi 2004, Gas-Pascual 2015]
- cotyledon; Pisum sativum [Delprino 1983]
- embryo; Zea mays [Cattel 1976, Taton 1992]
- epidermis; Kalanchoe daigremontiana [Wang 2010]
- flower; Polygala tenuifolia [Jin 2017]
- fruit; Siraitia grosvenorii [Zhao 2017]
- fruit (significantly higher levels in fruits than in other tissues); Siraitia grosvenorii [Zhao 2017]
- hairy root; Panax ginseng [Kim 2009, Liang 2009]
- leaf; Centella asiatica, Rhizophora stylosa, Kandelia candel, Arabidopsis thaliana, Kalanchoe daigremontiana, Nicotiana tabacum, Withania somnifera, Nicotiana benthamiana [Kim 2005, Basyuni 2007, Babiychuk 2008, Wang 2010, Gas-Pascual 2015, Mishra 2016, Gas-Pascual 2014]
- leaf (low activity); Siraitia grosvenorii [Zhao 2017]
- root; Pisum sativum, Polygala tenuifolia [Fang 1975, Jin 2017]
- root (low activity); Siraitia grosvenorii [Zhao 2017]
- root (thickened roots and root nodules); Glycyrrhiza glabra [Hayashi 2004]
- seedling; Zea mays, Pisum sativum, Arabidopsis thaliana, Siraitia grosvenorii, Polygala tenuifolia, Withania somnifera [Taton 1986, Abe 1988, Abe 1992, Ohyama 2009, Zhao 2017, Jin 2017, Mishra 2016]
- seedling (germinating); Pisum sativum [Fang 1975]
- shoot; Pisum sativum, Arabidopsis thaliana [Fang 1975, Babiychuk 2008]
- silique; Arabidopsis thaliana [Babiychuk 2008]
- stem; Arabidopsis thaliana [Babiychuk 2008]
- stem (low activity); Siraitia grosvenorii [Zhao 2017]
- TBY-2 cell; Nicotiana tabacum [Gas-Pascual 2015, Gas-Pascual 2014]

Variants:
- RNA interference (RNAi) of the cycloartenol synthase (CAS) gene and simultanous recombinant expression of farnesyl diphosphate synthase (FPS) gene in Panax notoginseng cells leads to both higher expression levels of FPS and lower expression levels of CAS compared to the wild-type cells. Transgenic cell lines provide a higher accumulation of total triterpene saponins, and a lower amount of phytosterols compared to wild-type cells. Overexpression of FPS can break the rate-limiting reaction catalyzed by FPS in the triterpene saponins biosynthetic pathway, and inhibition of CAS expression can decrease the synthesis metabolic flux of the phytosterol branch. Thus, more precursors flow in the direction of triterpene synthesis, and ultimately promote the accumulation of Panax notoginseng saponins. Silencing and overexpression of key enzyme genes simultaneously is more effective than just manipulating one gene in the regulation of saponin biosynthesis; Panax notoginseng [Yang 2017]
- construction of three RNAi gene-silencing constructs in backbone of RNAi vector pGSA and a full-length overexpression construct. The expression of WsCAS gene is considerably downregulated in stable transgenic silenced Withania somnifera lines compared to non-transformed control. Transgenic plants overexpressing CAS gene display enhanced level of CAS transcript and withanolide content compared to non-transformed controls; Withania somnifera [Mishra 2016]
- mutation N478H/V482I in lanosterol synthase is a change of amino acids crucial for lanosterol specificity to the cycloartenol synthase type. Mutant produces 4% lanosterol, 83% parkeol, and 13% cycloartenol from substrate (S)-2,3-epoxysqualene, while wild-type lanosterol synthase produces only lanosterol; Lotus japonicus [Sawai 2006a]
- upon galactose-induced recombinant expression of NtCAS1, yeast cells grown in the presence of exogenous ergosterol display a sterol profile that includes cycloartenol and four other sterols in addition to ergosterol. The major sterol is 24-methylene pollinastanol that accounts for 53% of the total and represents the most probable pathway end-product generated by the yeast steroidogenic machinery, apparently being versatile enough to accept cycloartenol as a substrate. The sterol biosynthetic features of erg7::NtCAS1 are identical to the 9beta,19-cyclopropylsterol biosynthetic segment of protists, algae, or plants. In the presence of ergosterol, erg7 or erg7::NtCAS1 cells display a closely similar growth profile along a range of dilutions, whereas in the absence of ergosterol, only erg7::NtCAS1 is able to grow significantly when compared to yeast mutant erg7; Nicotiana tabacum [Gas-Pascual 2014]
- virus-induced gene silencing (VIGS) of CAS1 in Nicotianan benthamiana based on gene specific sequences from a Nicotiana tabacum CAS1. A morphogenetic inhibition is developed by PVX::CAS1 Nicotiana benthamiana leaves; Nicotiana benthamiana [Gas-Pascual 2014]
- H477N (mutated enzyme produces lanosterol instead of cycloartenol); Arabidopsis thaliana [Segura 2002]
- H477N (produces 88% lanosterol and 12% parkeol); Arabidopsis thaliana [Lodeiro 2004, Lodeiro 2005]
- H477N/I481V (produces 99% lanosterol and 1% parkeol); Arabidopsis thaliana [Lodeiro 2005]
- H477Q (mutated enzyme produces parkeol instead of cycloartenol); Arabidopsis thaliana [Segura 2002]
- H477Q (produces 22% lanosterol, 73% parkeol, and 5% 9-beta-delta-7-lanosterol); Arabidopsis thaliana [Lodeiro 2004, Lodeiro 2005]
- H477Q/I481V (produces 94% lanosterol and 6% parkeol); Arabidopsis thaliana [Lodeiro 2005]
- I481A (production of lanosterol, cycloartenol, parkeol, acilleol A and camelliol C); Arabidopsis thaliana [Matsuda 2000]
- I481F (inactive); Arabidopsis thaliana [Matsuda 2000]
- I481G (production of lanosterol, cycloartenol, parkeol, acilleol A and camelliol C); Arabidopsis thaliana [Matsuda 2000]
- I481L (production of cycloartenol and parkeol); Arabidopsis thaliana [Matsuda 2000]
- I481V (produces 54% cycloartenol, 25% lanosterol, and 21% parkeol); Arabidopsis thaliana [Lodeiro 2004, Lodeiro 2005]
- Y410T (produces 65% lanosterol, 2% parkeol, and 33% 9-beta-delta-7-lanosterol); Arabidopsis thaliana [Lodeiro 2004, Lodeiro 2005]
- Y410T/H477N/I481V (produces 78% lanosterol and 22% 9-beta-delta-7-lanosterol); Arabidopsis thaliana [Lodeiro 2004, Lodeiro 2005]
- Y410T/H477Q/I481V (produces 78% lanosterol and 22% 9-beta-delta-7-lanosterol); Arabidopsis thaliana [Lodeiro 2004, Lodeiro 2005]
- Y410T/I481V (mutated enzyme produces lanosterol instead of cycloartenol); Arabidopsis thaliana [Segura 2002]
- Y410T/I481V (produces 78% lanosterol, less than 1% parkeol, and 22% 9-beta-delta-7-lanosterol); Arabidopsis thaliana [Lodeiro 2004, Lodeiro 2005]
- Y532H (mutated enzyme produces a mixture of parkeol, achilleol and lanosterol instead of cycloartenol); Arabidopsis thaliana [Segura 2002]

References:
[Taton 1986] Taton, M.; Benveniste, P.; Rahier, A. N-[(1,5,9)-Trimethyl-decyl]-4alpha,10-dimethyl-8-aza-trans-decal-3beta-ol a novel potent inhibitor of 2,3-oxidosqualene cycloartenol and lanosterol cyclases (1986), Biochem. Biophys. Res. Commun., 138, 764-770.
[Rees 1969] Rees, H.H.; Goad, L.J.; Goodwin, T.W. 2,3-Oxidosqualene cycloartenol cyclase from Ochromonas malhamensis (1969), Biochim. Biophys. Acta, 176, 892-894.
[Beastall 1971] Beastall, G.H.; Rees, H.H.; Goodwin, T.W. Properties of a 2,3-oxidosqualene-cycloartenol cyclase from Ochromonas malhamensis (1971), FEBS Lett., 18, 175-178.
[Fang 1975] Fang, T.Y.; Baisted, D.J. 2,3-Oxidosqualene cyclase and cycloartenol-S-adenosylmethionine methyltransferase activities in vivo the cotyledon and axis tissues of germinating pea seeds (1975), Biochem. J., 150, 323-328.
[Cattel 1976] Cattel, L.; Anding, C.; Benveniste, P. Cyclisation of 1-trans-1'-norsqualene-2,3-epoxide and 1-cis-1'-norsqualene-2,3-epoxide by a cell free system of corn embryos (1976), Phytochemistry, 15, 931-935.
[Delprino 1983] Delprino, L.; Balliano, G.; Cattel, L.; Benveniste, P.; Bouvier, P. Inhibition of higher plant 2,3-oxidosqualene cyclase by 2-aza-2,3-dihydrosqualene and its derivatives (1983), J. Chem. Soc. Chem. Commun., 1983, 381-382.
[Taton 1992] Taton, M.; Benveniste, P.; Rahier, A.; Johnson, W.S.; Liu, H.; Sudhakar, A.R. Inhibition of 2,3-oxidosqualene cyclases (1992), Biochemistry, 31, 7892-7898.
[Morita 1997] Morita, M.; Shibuya, M.; Lee, M.S.; Sankawa, U.; Ebizuka, Y Molecular cloning of pea cDNA encoding cycloartenol synthase and its functional expression in yeast (1997), Biol. Pharm. Bull., 20, 770-775.
[Abe 1988] Abe, I.; Ebizuka, Y.; Sankawa, U. Purification of 2,3-oxidosqualene:cycloartenol cyclase from pea seedlings (1988), Chem. Pharm. Bull., 36, 5031-5034.
[Abe 1992] Abe, I.; Sankawa, U.; Ebizuka, Y. Purification and properties of squalene-2,3-epoxide cyclase from pea seedlings (1992), Chem. Pharm. Bull., 40, 1755-1760.
[Fenner 1995] Fenner, G.P.; Raphiou, I. Growth of Cucurbita maxima L. plants in the presence of the cycloartenol synthase inhibitor U18666A (1995), Lipids, 30, 253-256.
[Corey 1993] Corey, E.J.; Matsuda, S.P.T.; Bartel, B. Isolation of an Arabidopsis thaliana gene encoding cycloartenol synthase by functional expression in a yeast mutant lacking lanosterol synthase by the use of a chromatographic screen (1993), Proc. Natl. Acad. Sci. USA, 90, 11628-11632.
[Abe 1989] Abe, I.; Ebizuka, Y.; Seo, S.; Sankawa, U. Purification of squalene-2,3-epoxide cyclase from cell suspension cultures of Rabdosia japonica Hara (1989), FEBS Lett., 249, 100-104.
[Schmitt 1987] Schmitt, P.; Gonzales, R.; Benveniste, P.; Cerutti, M.; Cattel, L. Inhibition of sterol biosynthesis and accumulation of 2,3-oxidosqualene in bramble cell suspension cultures treated with 2-aza-2,3-dihydro-squalene and 2-aza-2,3-dihydrosqualene-N-oxide (1987), Phytochemistry, 26, 2709-2714.
[Godzina 2000] Godzina, S.M.; Lovato, M.A.; Meyer, M.M.; Foster, K.A.; Wilson, W.K.; Gu, W.; de Hostos, E.L.; Matsuda, S.P. Cloning and characterization of the Dictyostelium discoideum cycloartenol synthase cDNA (2000), Lipids, 35, 249-255.
[Matsuda 2000] Matsuda, S.P.; Darr, L.B.; Hart, E.A.; Herrera, J.B.; McCann, K.E.; Meyer, M.M.; Pang, J.; Schepmann, H.G. Steric bulk at cycloartenol synthase position 481 influences cyclization and deprotonation (2000), Org. Lett., 2, 2261-2263.
[Segura 2002] Segura, M.J.; Lodeiro, S.; Meyer, M.M.; Patel, A.J.; Matsuda, S.P. Directed evolution experiments reveal mutations at cycloartenol synthase residue His477 that dramatically alter catalysis (2002), Org. Lett., 4, 4459-4462.
[Hayashi 2004] Hayashi, H.; Huang, P.; Takada, S.; Obinata, M.; Inoue, K.; Shibuya, M.; Ebizuka, Y. Differential expression of three oxidosqualene cyclase mRNAs in Glycyrrhiza glabra (2004), Biol. Pharm. Bull., 27, 1086-1092.
[Kim 2005] Kim, O.T.; Kim, M.Y.; Hwang, S.J.; Ahn, J.C.; Hwang, B. Cloning and molecular analysis of cDNA encoding cycloartenol synthase from Centella asiatica (L.) urban (2005), Biotechnol. Bioprocess Eng., 10, 16-22.
[Lodeiro 2004] Lodeiro, S.; Segura, M.J.R.; Stahl, M.; Schulz-Gasch, T.; Matsuda, S.P.T. Oxidosqualene cyclase second-sphere residues profoundly influence the product profile (2004), ChemBioChem, 5, 1581-1585.
[Lodeiro 2005] Lodeiro, S.; Schulz-Gasch, T.; Matsuda, S.P.T. Enzyme redesign: two mutations cooperate to convert cycloartenol synthase into an accurate lanosterol synthase (2005), J. Am. Chem. Soc., 127, 14132-14133.
[Kolesnikova 2006] Kolesnikova, M.D.; Xiong, Q.; Lodeiro, S.; Hua, L.; Matsuda, S.P. Lanosterol biosynthesis in plants (2006), Arch. Biochem. Biophys., 447, 87-95.
[Guhling 2006] Guhling, O.; Hobl, B.; Yeats, T.; Jetter, R. Cloning and characterization of a lupeol synthase involved in the synthesis of epicuticular wax crystals on stem and hypocotyl surfaces of Ricinus communis (2006), Arch. Biochem. Biophys., 448, 60-72.
[Basyuni 2007] Basyuni, M.; Oku, H.; Tsujimoto, E.; Baba, S. Cloning and functional expression of cycloartenol synthases from mangrove species Rhizophora stylosa Griff. and Kandelia candel (L.) Druce (2007), Biosci. Biotechnol. Biochem., 71, 1788-1792.
[Sawai 2006a] Sawai, S.; Akashi, T.; Sakurai, N.; Suzuki, H.; Shibata, D.; Ayabe, S.; Aoki, T. Plant lanosterol synthase: divergence of the sterol and triterpene biosynthetic pathways in eukaryotes (2006), Plant Cell Physiol., 47, 673-677.
[Sawai 2006b] Sawai, S.; Shindo, T.; Sato, S.; Kaneko, T.; Tabata, S.; Ayabe, S.; Aoki, T. Functional and structural analysis of genes encoding oxidosqualene cyclases of Lotus japonicus (2006), Plant Sci., 170, 247-257.
[Shinozaki 2008] Shinozaki, J.; Shibuya, M.; Masuda, K.; Ebizuka, Y. Squalene cyclase and oxidosqualene cyclase from a fern (2008), FEBS Lett., 582, 310-318.
[Babiychuk 2008] Babiychuk, E.; Bouvier-Nave, P.; Compagnon, V.; Suzuki, M.; Muranaka, T.; Van Montagu, M.; Kushnir, S.; Schaller, H. Allelic mutant series reveal distinct functions for Arabidopsis cycloartenol synthase 1 in cell viability and plastid biogenesis (2008), Proc. Natl. Acad. Sci. USA, 105, 3163-3168.
[Ohyama 2009] Ohyama, K.; Suzuki, M.; Kikuchi, J.; Saito, K.; Muranaka, T. Dual biosynthetic pathways to phytosterol via cycloartenol and lanosterol in Arabidopsis (2009), Proc. Natl. Acad. Sci. USA, 106, 725-730.
[Hu 2008] Hu, F.; Zhong, J. Jasmonic acid mediates gene transcription of ginsenoside biosynthesis in cell cultures of Panax notoginseng treated with chemically synthesized 2-hydroxyethyl jasmonate (2008), Process Biochem., 43, 113-118.
[Kim 2009] Kim, O.; Bang, K.; Kim, Y.; Hyun, D.; Kim, M.; Cha, S. Upregulation of ginsenoside and gene expression related to triterpene biosynthesis in ginseng hairy root cultures elicited by methyl jasmonate (2009), Plant Cell Tissue Organ Cult., 98, 25-33.
[Liang 2009] Liang, Y.; Zhao, S.; Zhang, X. Antisense suppression of cycloartenol synthase results in elevated ginsenoside levels in Panax ginseng hairy roots (2009), Plant Mol. Biol. Rep., 27, 298-304.
[Wang 2010] Wang, Z.; Yeats, T.; Han, H.; Jetter, R. Cloning and characterization of oxidosqualene cyclases from Kalanchoe daigremontiana: enzymes catalyzing up to 10 rearrangement steps yielding friedelin and other triterpenoids (2010), J. Biol. Chem., 285, 29703-29712.
[Ito 2011] Ito, R.; Mori, K.; Hashimoto, I.; Nakano, C.; Sato, T.; Hoshino, T. Triterpene cyclases from Oryza sativa L.: cycloartenol, parkeol and achilleol B synthases (2011), Org. Lett., 13, 2678-2681.
[Dhar 2014] Dhar, N.; Rana, S.; Razdan, S.; Bhat, W.W.; Hussain, A.; Dhar, R.S.; Vaishnavi, S.; Hamid, A.; Vishwakarma, R.; Lattoo, S.K. Cloning and functional characterization of three branch point oxidosqualene cyclases from Withania somnifera (L.) Dunal (2014), J. Biol. Chem., 289, 17249-17267.
[Zhao 2017] Zhao, H.; Tang, Q.; Mo, C.; Bai, L.; Tu, D.; Ma, X. Cloning and characterization of squalene synthase and cycloartenol synthase from Siraitia grosvenorii (2017), Acta Pharm. Sin. B, 7, 215-222 .
[Jin 2017] Jin, M.; Lee, W.; Kim, O. Two cycloartenol synthases for phytosterol biosynthesis in Polygala tenuifolia willd (2017), Int. J. Mol. Sci., 18, 2426-2437 .
[Gas-Pascual 2015] Gas-Pascual, E.; Simonovik, B.; Heintz, D.; Bergdoll, M.; Schaller, H.; Bach, T.J. Inhibition of cycloartenol synthase (CAS) function in tobacco BY-2 cell suspensions a proteomic analysis (2015), Lipids, 50, 773-784 .
[Yang 2017] Yang, Y.; Ge, F.; Sun, Y.; Liu, D.; Chen, C. Strengthening triterpene saponins biosynthesis by over-expression of farnesyl pyrophosphate synthase gene and RNA interference of cycloartenol synthase gene in Panax notoginseng cells (2017), Molecules, 22, 581-592 .
[Mishra 2016] Mishra, S.; Bansal, S.; Mishra, B.; Sangwan, R.S.; Asha, R.S.; Jadaun, J.S.; Sangwan, N.S. RNAi and homologous overexpression based functional approaches reveal triterpenoid synthase gene-cycloartenol synthase is involved in downstream withanolide biosynthesis in Withania somnifera (2016), PLoS ONE, 11, e0149691 .
[Calegario 2016] Calegario, G.; Pollier, J.; Arendt, P.; de Oliveira, L.S.; Thompson, C.; Soares, A.R.; Pereira, R.C.; Goossens, A.; Thompson, F.L. Cloning and functional characterization of cycloartenol synthase from the red seaweed Laurencia dendroidea (2016), PLoS ONE, 11, e0165954 .
[Gas-Pascual 2014] Gas-Pascual, E.; Berna, A.; Bach, T.J.; Schaller, H. Plant oxidosqualene metabolism cycloartenol synthase-dependent sterol biosynthesis in Nicotiana benthamiana (2014), PLoS ONE, 9, e109156-64 .
[Hage-Hülsmann 2019] Hage-Hülsmann, J.; Metzger, S.; Wewer, V.; Buechel, F.; Troost, K.; Thies, S.; Loeschcke, A.; Jaeger, K.; Drepper, T. Biosynthesis of cycloartenol by expression of plant and bacterial oxidosqualene cyclases in engineered Rhodobacter capsulatus (2019), J. Biotechnol., S4, 100014.